L-leucine biosynthesis in Pseudomonas paraeruginosa (strain DSM 24068 / PA7) (Pseudomonas aeruginosa (strain PA7))

Class: Amino-acid biosynthesis

Sub-pathway: L-leucine from 3-methyl-2-oxobutanoate
Step 1 of 4: 2-isopropylmalate synthase, gene leuA (PSPA7_1323), UniProt A6V0X2, EC 2.3.3.13
  3-methyl-2-oxobutanoate + acetyl-CoA + H2O = (2S)-2-isopropylmalate + CoA + H(+) [RHEA:21524]
  Cofactors: Mg(2+)
  Location: Cytoplasm
  Function: Catalyzes the condensation of the acetyl group of acetyl-CoA with 3-methyl-2-oxobutanoate (2-ketoisovalerate) to form 3-carboxy-3-hydroxy-4-methylpentanoate (2-isopropylmalate).
  Evidence for the pathway: by sequence model
Step 2 of 4: 3-isopropylmalate dehydratase large subunit, gene leuC (PSPA7_2012), UniProt A6V2V3, EC 4.2.1.33
  (2R,3S)-3-isopropylmalate = (2S)-2-isopropylmalate [RHEA:32287]
  Cofactors: [4Fe-4S] cluster
  Function: Catalyzes the isomerization between 2-isopropylmalate and 3-isopropylmalate, via the formation of 2-isopropylmaleate.
  Evidence for the pathway: by sequence model
Step 2 of 4: 3-isopropylmalate dehydratase small subunit, gene leuD (PSPA7_2013), UniProt A6V2V4, EC 4.2.1.33
  (2R,3S)-3-isopropylmalate = (2S)-2-isopropylmalate [RHEA:32287]
  Function: Catalyzes the isomerization between 2-isopropylmalate and 3-isopropylmalate, via the formation of 2-isopropylmaleate.
  Evidence for the pathway: by sequence model
